Modified-Bases (cpd36974) in ModelSEED biochemistry

Synonyms: a modified nucleobase; a modified nucleotide base

MetaCyc Modified-Bases

Formed in:
- H2O + DNA containing a base with lesion <=> DNA-containing-abasic-Sites + Modified-Bases (rxn46760, EC 3.2.2.28)
- H2O + Damaged-DNA-Pyrimidine <=> 5-Phospho-terminated-DNAs + 4-keto-2-pentenal + 3-Prime-Phosphate-Terminated-DNAs + Modified-Bases (rxn57315)
- H2O + Damaged-DNA-Pyrimidine <=> H+ + 3-terminal-unsaturated-sugars + 5-Phospho-terminated-DNAs + Modified-Bases (rxn58585)
- H2O + a purine base lesion in DNA <=> 5-Phospho-terminated-DNAs + 4-keto-2-pentenal + 3-Prime-Phosphate-Terminated-DNAs + Modified-Bases (rxn60413)